# AraC family transcriptional regulator, transcriptional activator of pobA
KEGG ortholog K18954
Symbol: pobR

## Functional classification
- KEGG Orthology (KO) > Brite Hierarchies > Protein families: genetic information processing > Transcription factors
- Transcription factors > Prokaryotic type > Helix-turn-helix > AraC family

## Genes in model organisms
- Pseudomonas aeruginosa PAO1: PA0248

## Cross-references
- COG: COG2207

## References
- Quinn JA et al. Analysis of the pobA and pobR genes controlling expression of p-hydroxybenzoate hydroxylase in Azotobacter chroococcum. Gene 264:77-85 (2001) PMID:11245981
